Organism: Mus musculus
Source: TRRUST v2
Content: regulatory links found by sentence-based text mining and checked by hand

Repressed targets (2):
- Tnfsf10 (tumor necrosis factor (ligand) superfamily, member 10): PMID 22128144
- Egr2 (early growth response 2): PMID 22842221

Targets, direction not stated (2):
- Id2 (inhibitor of DNA binding 2): PMID 18456662
- Id4 (inhibitor of DNA binding 4): PMID 18456662

Transcription factor: Nab2 (Ngfi-A binding protein 2)
